Protein pupylation in Actinosynnema mirum (strain ATCC 29888 / DSM 43827 / JCM 3225 / NBRC 14064 / NCIMB 13271 / NRRL B-12336 / IMRU 3971 / 101)

Class: Protein modification

Member: Pup--protein ligase, gene pafA (Amir_2247), UniProt C6WIE4, EC 6.3.1.19
  ATP + [prokaryotic ubiquitin-like protein]-L-glutamate + [protein]-L-lysine = ADP + phosphate + N(6)-([prokaryotic ubiquitin-like protein]-gamma-L-glutamyl)-[protein]-L-lysine.
  Function: Catalyzes the covalent attachment of the prokaryotic ubiquitin-like protein modifier Pup to the proteasomal substrate proteins, thereby targeting them for proteasomal degradation. This tagging system is termed pupylation. The ligation reaction involves the side-chain carboxylate of the C-terminal glutamate of Pup and the side-chain amino group of a substrate lysine.
  Evidence for the pathway: by sequence model
